Automatic matches of the figure's words to Homo sapiens gene names (unchecked): SMO, SUFU, GLI3, GLI2, GSK3B

Caption: Canonical activation of HH-GLI signaling. In absence of the HH ligand (A), PTCH inhibits SMO, and therefore GLI2 and GLI3 are phosphorylated by PKA, CK1 and GSK3β, which create binding sites for the E3 ubiquitin ligase β-TrCP. GLI3 and GLI2 undergo partial proteasome degradation, leading to the formation of repressor forms (GLI3/2R), that translocate into the nucleus where they inhibit the transcription of HH target genes. Upon HH ligand binding (B), the repression of SMO by PTCH is relieved, allowing accumulation and activation of SMO. Thus, SMO promotes a signaling cascade that ultimately leads to translocation of full length (FL) activated forms of GLI (GLIA) into the nucleus, where they induce transcription of HH target genes. CK1, caseine kinase 1; GLI2/3R, GLI2/3 repressors; GLIA, GLI activators; GLIFL, GLI full length; GSK3β, glycogen synthase kinase 3β; Hh, Hedgehog; PKA, protein kinase A; PTCH, Patched; SMO, Smoothened; SUFU, Suppressor of Fused.
Paper: Non-canonical Hedgehog Signaling Pathway in Cancer: Activation of GLI Transcription Factors Beyond Smoothened. Silvia Pietrobono, et al. Front Genet. 2019;10:556. PMC6581679, F1
Pathway figure: Canonical activation of HH-GLI signaling
